Akt1 (Akt serine/threonine kinase 1)
Mus musculus, PhosphoSitePlus kinase-substrate dataset

Notation: residue and position, then seven residues on each side, with modifiable residues in lower case

Substrates (79):
- Acly (ATP citrate lyase): S455 PAPsRtAsFsEsRAD (in vivo)
- Akt1 (Akt serine/threonine kinase 1): S473 RPHFPQFsysAsGtA in Pkinase_C (in vivo and in vitro); S473 RPHFPQFsysAsGtA in Pkinase_C (in vivo, human kinase)
- Bach2 (BTB and CNC homology, basic leucine zipper transcription factor 2): S520 EtRTRtsssCssYsY (in vivo); S520 EtRTRtsssCssYsY (in vitro, human kinase)
- Bad (BCL2-associated agonist of cell death): S155 GRELRRMsDEFEGsF in Bcl-2_BAD (in vivo and in vitro); S112 ETRsRHssyPAGtEE in Bcl-2_BAD (in vivo and in vitro); S136 PFRGRsRsAPPNLWA in Bcl-2_BAD (in vivo and in vitro); S112 ETRsRHssyPAGtEE in Bcl-2_BAD (in vitro, human kinase); S136 PFRGRsRsAPPNLWA in Bcl-2_BAD (in vivo and in vitro, human kinase)
- Bmi1 (Bmi1 proto-oncogene, polycomb ring finger): S314 ASRPRKssLNGSSAT (in vivo, human kinase)
- Ccdc88a (coiled coil domain containing 88A): S1417 INRERQKsLtLtPTR (in vivo and in vitro)
- Cdc25b (cell division cycle 25B): S351 VQSKRRKsVtPLEEQ in M-inducer_phosp (in vivo)
- Cdkn1a (cyclin dependent kinase inhibitor 1A): T140 QGRKRRQtsLTDFYH (in vitro, human kinase); S141 GRKRRQtsLTDFYHS (in vitro, human kinase)
- Cdkn1b (cyclin dependent kinase inhibitor 1B): S10 NVRVsNGsPsLERMD (in vitro, human kinase)
- Cgas (cyclic GMP-AMP synthase): S291 VEKEKPGsPAVTLLI in Mab-21 (in vivo and in vitro, human kinase)
- Clock (clock circadian regulator): S845 LPRHRtDsLTDPSKV (in vivo and in vitro, human kinase)
- Cs (citrate synthase): S225 RNLYREGssIGAIDs in Citrate_synt (in vitro); S225 RNLYREGssIGAIDs in Citrate_synt (in vivo, human kinase)
- Csk (c-src tyrosine kinase): S284 YLRSRGRsVLGGDCL in PK_Tyr_Ser-Thr (in vivo); S284 YLRSRGRsVLGGDCL in PK_Tyr_Ser-Thr (in vitro, human kinase)
- Ctnnb1 (catenin beta 1): S552 QDTQRRtsMGGtQQQ (in vivo); S552 QDTQRRtsMGGtQQQ (in vivo and in vitro, human kinase)
- Ctnnd2 (catenin delta 2): T454 tGTFRtstAPssPGV (in vitro, human kinase)
- Cyth3 (cytohesin 3): S155 ALRQFLWsFRLPGEA in Sec7 (in vivo and in vitro, human kinase); T280 KLGGRVKtWKRRWFI in PH (in vivo and in vitro, human kinase)
- Dennd1a (DENN domain containing 1A): S536 PYRtLKEsDsAEGDE (in vivo, human kinase); S538 RtLKEsDsAEGDETE (in vivo, human kinase)
- Dtnbp1 (dystrobrevin binding protein 1): S11 TLRERLLsVQQDFTS (in vivo and in vitro, human kinase)
- Eif2ak3 (eukaryotic translation initiation factor 2 alpha kinase 3): T799 YTRSREGtSSSIVFE (in vivo); T799 YTRSREGtSSSIVFE (in vitro, human kinase)
- Eif4b (eukaryotic translation initiation factor 4B): S422 RERsRtGsEssQtGA (in vitro, human kinase)
- Ep300 (E1A binding protein p300): S1733 PGDSRRLsIQRCIQS (in vivo and in vitro, human kinase); S1833 MLRRRMAsMQRTGVA (in vivo and in vitro, human kinase)
- Ern1 (endoplasmic reticulum to nucleus signalling 1): S724 KLAVGRHsFSRRsGV in Pkinase (in vivo and in vitro, human kinase)
- Esr2 (estrogen receptor 2 (beta)): S236 VRRQRSAsEQVHCLN (in vitro, human kinase)
- Esrrg (estrogen-related receptor gamma): S179 ITKRRRKsCQACRFM in zf-C4 (in vivo); S179 ITKRRRKsCQACRFM in zf-C4 (in vitro, human kinase)
- Foxg1 (forkhead box G1): T271 KLRRRSTtSRAKLAF (in vivo and in vitro, human kinase)
- Foxo1 (forkhead box O1): S253 sPRRRAAsMDNNSkF (in vivo and in vitro); S316 TFRPRTSsNAstISG (in vivo); T24 LPRQRSCtWPLPRPE (in vivo and in vitro)
- Foxo3 (forkhead box O3): T32 QSRPRSCtWPLQRPE (in vitro); T32 QSRPRSCtWPLQRPE (in vivo, human kinase)
- Foxo4 (forkhead box O4): S197 APRRRAAsMDSSSKL (in vitro, human kinase); T32 QSRPRSCtWPLPRPD (in vitro, human kinase)
- Gata1 (GATA binding protein 1): S310 QTRNRkAsGkGKKkR (in vivo); S310 QTRNRkAsGkGKKkR (in vitro, human kinase)
- Gli2 (GLI-Kruppel family member GLI2): S230 LSrKrALsIsPLSDA (in vivo and in vitro)
- Golga3 (golgin A3): S174 VKRHRERsSQPAtKM (in vivo, human kinase); S385 EVRsRRDsICssVSM (in vivo, human kinase)
- Grb10 (growth factor receptor bound protein 10): S455 NAPMRsVsENsLVAM in BPS (in vitro)
- Grin2c (glutamate receptor, ionotropic, NMDA2C (epsilon 3)): S1084 GPRPRHAsLPSSVAE (in vivo, human kinase)
- Gsk3a (glycogen synthase kinase 3 alpha): S21 sGRARtssFAEPGGG (in vitro); S21 sGRARtssFAEPGGG (in vivo, human kinase)
- Gsk3b (glycogen synthase kinase 3 beta): S9 SGRPRttsFAEsCKP (in vivo and in vitro); S9 SGRPRttsFAEsCKP (in vivo and in vitro, human kinase)
- H3f3b (H3.3 histone B): S10 tKQTARksTGGkAPR in Histone (in vitro)
- Hcn2 (hyperpolarization-activated, cyclic nucleotide-gated K+ 2): S861 SARSRLSsNL_____ (in vivo)
- Hk2 (hexokinase 2): T473 QHRARQKtLESLKLS in Hexokinase_1 (in vivo and in vitro, human kinase)
- Htt (huntingtin): S398 RGRGRsGsIVELLAG (in vivo, human kinase)
- Lgmn (legumain): T324 LKRKLLRtNDVKESQ (in vivo)
- Lmna (lamin A): S404 RsRGRAssHssQsQG (in vivo, human kinase)
- Map2k4 (mitogen-activated protein kinase kinase 4): S78 IERLRTHsIESsGKL (in vitro)
- Map3k12 (mitogen-activated protein kinase kinase kinase 12): S584 KTRHRKAsAKGsCGD (in vitro); T659 GARGRGAtGGARDPG (in vitro)
- Map3k5 (mitogen-activated protein kinase kinase kinase 5): S90 ATRGRGNsGSGGGRR (in vivo, human kinase)
- Mdm2 (MDM2 proto-oncogene): S163 SSRRRsIsEtEENTD (in vivo); S163 SSRRRsIsEtEENTD (in vivo, human kinase)
- Mettl1 (methyltransferase 1, tRNA methylguanosine): S21 YYRQRAHsNPMADHT (in vivo, human kinase)
- Ndrg2 (N-myc downstream regulated gene 2): T348 GsRsRsRtLsQssEs (in vivo)
- Nos1 (nitric oxide synthase 1, neuronal): S1412 TNRLRSEsIAFIEES (in vivo, human kinase)
- Pak1 (p21 (RAC1) activated kinase 1): S21 APPMRNTsTMIGAGS (in vitro)
- Panx3 (pannexin 3): S68 GSPISCFsPSNFSVR in Innexin (in vivo)
- Pcbp1 (poly(rC) binding protein 1): S43 VKRIREEsGARINIs in KH_1 (in vitro, human kinase)
- Pde3a (phosphodiesterase 3A, cGMP inhibited): S291 WKRRRRsssVVAGEM (in vivo, human kinase); S292 KRRRRsssVVAGEMS (in vivo, human kinase); S290 GWKRRRRsssVVAGE (in vivo, human kinase)
- Pde3b (phosphodiesterase 3B, cGMP-inhibited): S273 VIRPRRRssCVsLGE (in vivo and in vitro)
- Phb1 (prohibitin 1): T258 LSRSRNItyLPAGQs (in vivo); T258 LSRSRNItyLPAGQs (in vivo, human kinase)
- Pikfyve (phosphoinositide kinase, FYVE type zinc finger containing): S307 PARNRsAsItNLsLD (in vitro); S48 PFKSAYSsFVNLFRF (in vitro); S105 EELHRRSsVLENTLP (in vitro, human kinase); S318 PARNRsAsITNLSLD (in vitro, human kinase)
- Ppargc1a (peroxisome proliferative activated receptor, gamma, coactivator 1 alpha): S570 RMRSRsRsFsRHRSC (in vitro, human kinase)
- Prkaa1 (protein kinase, AMP-activated, alpha 1 catalytic subunit): S496 AtPQRsGsIsNYRsC in AdenylateSensor (in vivo)
- Prph (peripherin): S66 sssArLGsFRAPRAG in Filament_head (in vivo and in vitro, human kinase)
- Ptpn6 (protein tyrosine phosphatase, non-receptor type 6): T394 TAEYkLRtLQISPLD in Y_phosphatase (in vivo); T394 TAEYkLRtLQISPLD in Y_phosphatase (in vitro, human kinase)
- Raf1 (Raf1 proto-oncogene, serine/threonine kinase): S259 SQRQRStsTPNVHMV (in vivo)
- Rarg (retinoic acid receptor, gamma): S379 ITDLRGIsTKGAERA in Hormone_recep (in vivo, human kinase)
- Rps3 (ribosomal protein S3): T70 GRRIRELtAVVQkRF in KH_2 (in vivo, human kinase)
- Rps6 (ribosomal protein S6): S236 AKRRRLssLRAstsK (in vivo)
- Sh3bp4 (SH3-domain binding protein 4): S245 FRsKRsYsLSELsVL (in vivo and in vitro, human kinase)
- Sh3rf1 (SH3 domain containing ring finger 1): S304 KNTRKRHsFTSLTMA (in vivo, human kinase)
- Sik2 (salt inducible kinase 2): S358 DGRQRRPstIAEQTV (in vivo)
- Sox2 (SRY (sex determining region Y)-box 2): T118 kYRPRRktkTLMkKD in SOXp (in vivo and in vitro, human kinase)
- Ssb (small RNA binding exonuclease protection factor La): T301 LLRNKKVtWkVLEGH in RRM_3 (in vitro, human kinase)
- Stx7 (syntaxin 7): S126 VARVRAssRVsGGFP (in vivo)
- Tbc1d1 (TBC1 domain family, member 1): T590 AFRRRANtLsHFPVE (in vivo); S700 KKLHssssVPNFLKF (in vitro, human kinase); S231 RPMRKsFsQPGLRSL (in vitro, human kinase); S660 PRLNPSAssPNFFKY (in vitro, human kinase); T590 AFRRRANtLsHFPVE (in vitro, human kinase); T499 NRAKRsLtEsLEsIL (in vitro, human kinase); S621 RKLMRYHsVstETPH (in vitro, human kinase); T253 DASLRSStFssFDND (in vitro, human kinase)
- Tbc1d4 (TBC1 domain family, member 4): T649 QFRRRAHtFsHPPSS (in vivo and in vitro); S595 RMRGRLGsMDsFERA (in vitro); S324 EFRsRCssVTGVMQK in PID (in vitro)
- Tcf3 (transcription factor 3): S527 VPRtRtsstDEVLsL (in vitro); S527 VPRtRtsstDEVLsL (in vivo, human kinase)
- Tfe3 (transcription factor E3): S565 KAssRRssFsMEEES in DUF3371 (in vivo and in vitro, human kinase)
- Tfeb (transcription factor EB): S466 KAssRRssFsMEEGD in DUF3371 (in vivo); S466 KAssRRssFsMEEGD in DUF3371 (in vitro, human kinase)
- Tie1 (tyrosine kinase with immunoglobulin-like and EGF-like domains 1): T794 LHRRRTFtYQSGSGE (in vivo and in vitro, human kinase)
- Tsc2 (TSC complex subunit 2): S939 SFRARSTsLNERPKs (in vivo)
- Txnip (thioredoxin interacting protein): S309 GLSSRTSsMASRTSS (in vivo and in vitro, human kinase)
- Ulk1 (unc-51 like kinase 1): S774 STRTRMFsVGsSSsL (in vivo); S774 STRTRMFsVGsSSsL (in vitro, human kinase)
- Usp8 (ubiquitin specific peptidase 8): T907 TCRRRSRtFEAFMYL in UCH (in vivo, human kinase)
